iSDY_1059: Lipopolysaccharide Biosynthesis / Recycling
Organism: Shigella dysenteriae Sd197
56 reactions and 43 genes.

- ATP [cytosol] + Core oligosaccharide lipid A [cytosol] + H2O [cytosol] → ADP [cytosol] + Core oligosaccharide lipid A [periplasm] + H+ [cytosol] + Phosphate [cytosol]. Core oligosaccharide lipid A transport via ABC system (periplasm), encoded by msbA [SDY_2344].
- Core oligosaccharide lipid A + Undecaprenyl diphosphate → Core oligosaccharide lipid A diphosphate + Undecaprenyl phosphate in the periplasm. Lipid A core kinase (periplasm), encoded by SDY_0905.
- ATP [cytosol] + Core oligosaccharide lipid A diphosphate [periplasm] + H2O [cytosol] → ADP [cytosol] + Core oligosaccharide lipid A diphosphate [extracellular space] + H+ [cytosol] + Phosphate [cytosol]. Core oligosaccharide lipid A diphosphate transport via ABC system (periplasm to extracellular), encoded by yhbN [SDY_3381] and yhbG [SDY_3382] and yrbK [SDY_3380] and yjgP [SDY_4285] and yjgQ [SDY_4286].
- Undecaprenyl phosphate [periplasm] → Undecaprenyl phosphate [cytosol]. Undecaprenyl phosphate transport (cytoplasm to periplasm), no gene assigned.
- Undecaprenyl phosphate + Uridine 5''-diphospho-{beta}-4-deoxy-4-formamido-L-arabinose → Undecaprenyl phosphate-4-amino-4-formyl-L-arabinose + UDP in the cytosol. Undecaprenyl phosphate-L-Ara4FN transferase, encoded by arnC.
- H2O + Undecaprenyl phosphate-4-amino-4-formyl-L-arabinose → Formate + Undecaprenyl phosphate-4-amino-4-deoxy-L-arabinose in the cytosol. Undecaprenyl phosphate-L-Ara4FN formylase, encoded by SDY_2452.
- Undecaprenyl phosphate-4-amino-4-deoxy-L-arabinose [cytosol] → Undecaprenyl phosphate-4-amino-4-deoxy-L-arabinose [periplasm]. Transport (cytoplasm to periplasm), encoded by arnE and SDY_2454.
- Core oligosaccharide lipid A + Undecaprenyl phosphate-4-amino-4-deoxy-L-arabinose → 4-Amino-4-deoxy-L-arabinose modified core oligosaccharide lipid A + Undecaprenyl phosphate in the periplasm. 4-amino-4-deoxy-L-arabinotransferase (LPS lipid A modification, periplasmic face of membrane)), encoded by SDY_2453.
- 4-Amino-4-deoxy-L-arabinose modified core oligosaccharide lipid A [periplasm] + ATP [cytosol] + H2O [cytosol] → 4-Amino-4-deoxy-L-arabinose modified core oligosaccharide lipid A [extracellular space] + ADP [cytosol] + H+ [cytosol] + Phosphate [cytosol]. Arabinose modified core oligosaccharide lipid A transport via ABC system (periplasm to extracellular), encoded by yhbN [SDY_3381] and yhbG [SDY_3382] and yrbK [SDY_3380] and yjgP [SDY_4285] and yjgQ [SDY_4286].
- ATP [cytosol] + Core oligosaccharide lipid A [periplasm] + H2O [cytosol] → ADP [cytosol] + Core oligosaccharide lipid A [extracellular space] + H+ [cytosol] + Phosphate [cytosol]. Core oligosaccharide lipid A transport via ABC system (periplasm to extracellular), encoded by yhbN [SDY_3381] and yhbG [SDY_3382] and yrbK [SDY_3380] and yjgP [SDY_4285] and yjgQ [SDY_4286].
- Core oligosaccharide lipid A + H+ + Hexadecanoate (n-C16:0) → H2O + Hepta-acylated core oligosaccharide lipid A (E. coli) in the extracellular space. Core oligosaccharide lipid A:hexadecanoate transferase (n-C16:0) (extracellular membrane), encoded by SDY_0545.
- ATP [cytosol] + (enterobacterial common antigen)x4 core oligosaccharide lipid A [periplasm] + H2O [cytosol] → ADP [cytosol] + (enterobacterial common antigen)x4 core oligosaccharide lipid A [extracellular space] + H+ [cytosol] + Phosphate [cytosol]. Enterobacterial common antigen (x4) core oligosaccharide lipid A transport via ABC system (periplasm to extracellular), encoded by yhbN [SDY_3381] and yhbG [SDY_3382] and yrbK [SDY_3380] and yjgP [SDY_4285] and yjgQ [SDY_4286].
- Undecaprenyl-diphospho N-acetylglucosamine-N-acetylmannosaminuronate-N-acetamido-4,6-dideoxy-D-galactose [cytosol] → Undecaprenyl-diphospho N-acetylglucosamine-N-acetylmannosaminuronate-N-acetamido-4,6-dideoxy-D-galactose [periplasm]. Enterobacterial common antigen transferase (flippase, cytoplasm to periplasm), encoded by wzxE [SDY_3956].
- 2 Undecaprenyl-diphospho N-acetylglucosamine-N-acetylmannosaminuronate-N-acetamido-4,6-dideoxy-D-galactose → (enterobacterial common antigen)x2 undecaprenyl-diphosphate + H+ + Undecaprenyl diphosphate in the periplasm. Enterobacterial common antigen polymerase (periplasm), encoded by wecF [SDY_3954] and wzzE [SDY_3963].
- (enterobacterial common antigen)x2 undecaprenyl-diphosphate + Undecaprenyl-diphospho N-acetylglucosamine-N-acetylmannosaminuronate-N-acetamido-4,6-dideoxy-D-galactose → (enterobacterial common antigen)x3 undecaprenyl-diphosphate + H+ + Undecaprenyl diphosphate in the periplasm. Enterobacterial common antigen polymerase (periplasm), encoded by wecF [SDY_3954] and wzzE [SDY_3963].
- (enterobacterial common antigen)x3 undecaprenyl-diphosphate + Undecaprenyl-diphospho N-acetylglucosamine-N-acetylmannosaminuronate-N-acetamido-4,6-dideoxy-D-galactose → (enterobacterial common antigen)x4 undecaprenyl-diphosphate + H+ + Undecaprenyl diphosphate in the periplasm. Enterobacterial common antigen polymerase (periplasm), encoded by wecF [SDY_3954] and wzzE [SDY_3963].
- Inner core oligosaccharide lipid A (E coli) + UDPglucose → Glucosyl-inner core oligosaccharide lipid A + H+ + UDP in the cytosol. Glucosyltransferase I (LPS core synthesis), encoded by rfaG [SDY_4061].
- ATP [cytosol] + H2O [cytosol] + KDO(2)-lipid IV(A) [periplasm] → ADP [cytosol] + H+ [cytosol] + KDO(2)-lipid IV(A) [extracellular space] + Phosphate [cytosol]. KDO(2)-lipid IV A transport via ABC system (periplasm to extracellular), encoded by yhbN [SDY_3381] and yhbG [SDY_3382] and yrbK [SDY_3380] and yjgP [SDY_4285] and yjgQ [SDY_4286].
- D-Arabinose 5-phosphate + H2O + Phosphoenolpyruvate → 3-Deoxy-D-manno-octulosonate 8-phosphate + Phosphate in the cytosol. 3-deoxy -D-manno-octulosonic -acid 8-phosphate synthase (EC 2.5.1.55), encoded by kdsA [SDY_1264].
- H2O + 3-Deoxy-D-manno-octulosonate 8-phosphate → 3-Deoxy-D-manno-2-octulosonate + Phosphate in the cytosol. 3-deoxy-manno-octulosonate-8-phosphatase (EC 3.1.3.45), encoded by yrbI [SDY_3379].
- CTP + 3-Deoxy-D-manno-2-octulosonate → CMP-3-deoxy-D-manno-octulosonate + Diphosphate in the cytosol. 3-deoxy-manno-octulosonate cytidylyltransferase (EC 2.7.7.38), encoded by kdsB [SDY_2340].
- CMP-3-deoxy-D-manno-octulosonate + 2,3,2'3'-Tetrakis(beta-hydroxymyristoyl)-D-glucosaminyl-1,6-beta-D-glucosamine 1,4'-bisphosphate → CMP + H+ + KDO-lipid IV(A) in the cytosol. 3-deoxy-D-manno-octulosonic acid transferase (EC 2.4.99.12), encoded by kdtA [SDY_4063].
- CMP-3-deoxy-D-manno-octulosonate + KDO-lipid IV(A) → CMP + H+ + KDO(2)-lipid IV(A) in the cytosol. 3-deoxy-D-manno-octulosonic acid transferase (EC 2.4.99.13), encoded by kdtA [SDY_4063].
- Dodecanoyl-ACP (n-C12:0ACP) + KDO(2)-lipid IV(A) → Acyl carrier protein + KDO(2)-lipid IV(A) with laurate in the cytosol. Endotoxin Synthesis (lauroyl transferase) (EC 2.3.1.241), encoded by htrB [SDY_2293].
- (R)-3-Hydroxytetradecanoyl-[acyl-carrier protein] + UDP-N-acetyl-D-glucosamine ⇌ Acyl carrier protein + UDP-3-O-(3-hydroxytetradecanoyl)-N-acetylglucosamine in the cytosol. UDP-N-acetylglucosamine acyltransferase (EC 2.3.1.129), encoded by acpP [SDY_2056] and lpxA [SDY_0197].
- H2O + UDP-3-O-(3-hydroxytetradecanoyl)-N-acetylglucosamine → Acetate + UDP-3-O-(3-hydroxytetradecanoyl)-D-glucosamine in the cytosol. UDP-3-O-acetylglucosamine deacetylase (EC 3.5.1.108), encoded by lpxC [SDY_0126].
- (R)-3-Hydroxytetradecanoyl-[acyl-carrier protein] + UDP-3-O-(3-hydroxytetradecanoyl)-D-glucosamine → Acyl carrier protein + H+ + UDP-2,3-bis(3-hydroxytetradecanoyl)glucosamine in the cytosol. UDP-3-O-(3-hydroxymyristoyl)glucosamine acyltransferase (EC 2.3.1.191), encoded by lpxD [SDY_0195].
- 2,3-Bis(3-hydroxytetradecanoyl)-beta-D-glucosaminyl 1-phosphate + UDP-2,3-bis(3-hydroxytetradecanoyl)glucosamine → H+ + Lipid A Disaccharide + UDP in the cytosol. Lipid A disaccaride synthase (EC 2.4.1.182), encoded by lpxB [SDY_0198].
- ATP + Lipid A Disaccharide → ADP + H+ + 2,3,2'3'-Tetrakis(beta-hydroxymyristoyl)-D-glucosaminyl-1,6-beta-D-glucosamine 1,4'-bisphosphate in the cytosol. Tetraacyldisaccharide 4'kinase (EC 2.7.1.130), encoded by ycaH [SDY_2343].
- H2O + UDP-2,3-bis(3-hydroxytetradecanoyl)glucosamine → 2 H+ + 2,3-Bis(3-hydroxytetradecanoyl)-beta-D-glucosaminyl 1-phosphate + UMP in the cytosol. UDP-sugar hydrolase (EC 3.6.1.54), encoded by ybbF [SDY_0276].
- KDO(2)-lipid IV(A) with laurate + Myristoyl-ACP (n-C14:0ACP) → Acyl carrier protein + KDO(2)-lipid (A) in the cytosol. Endotoxin Synthesis (myristoyl transferase) (EC 2.3.1.243), encoded by msbB [SDY_1142].
- ADP-L-glycero-D-manno-heptose + KDO(2)-lipid (A) → ADP + H+ + Heptosyl-kdo2-lipidA in the cytosol. Heptosyltransferase I (LPS core synthesis) (EC 2.4), encoded by rfaC [SDY_4053].
- ADP-L-glycero-D-manno-heptose + Heptosyl-kdo2-lipidA → ADP + H+ + Heptosyl-heptosyl-kdo2-lipidA in the cytosol. Heptosyltransferase II (LPS core synthesis) (EC 2), encoded by rfaF [SDY_4052].
- ATP + Heptosyl-heptosyl-kdo2-lipidA → ADP + H+ + Phospho-heptosyl-heptosyl-kdo2-lipidA in the cytosol. LPS heptose kinase I (LPS core synthesis), encoded by waaP [SDY_4060].
- ADP-L-glycero-D-manno-heptose + Phospho-heptosyl-heptosyl-kdo2-lipidA → ADP + H+ + Heptosyl-phospho-heptosyl-heptosyl-kdo2-lipidA in the cytosol. Heptosyltransferase III (LPS core synthesis), encoded by waaQ [SDY_4062].
- ATP [cytosol] + H2O [cytosol] + KDO(2)-lipid (A) [cytosol] → ADP [cytosol] + H+ [cytosol] + KDO(2)-lipid (A) [periplasm] + Phosphate [cytosol]. Lipid A transport via ABC system (periplasm), encoded by msbA [SDY_2344].
- ATP [cytosol] + H2O [cytosol] + KDO(2)-lipid (A) [periplasm] → ADP [cytosol] + H+ [cytosol] + KDO(2)-lipid (A) [extracellular space] + Phosphate [cytosol]. Lipid A transport via ABC system (periplasm to extracellular), encoded by yhbN [SDY_3381] and yhbG [SDY_3382] and yrbK [SDY_3380] and yjgP [SDY_4285] and yjgQ [SDY_4286].
- H+ + Hexadecanoate (n-C16:0) + KDO(2)-lipid (A) → H2O + Hepta-acylated KDO(2)-lipid (A) in the extracellular space. Lipid A:hexadecanoate transferase (n-C16:0) (extracellular membrane), encoded by SDY_0545.
- KDO(2)-lipid (A) + Phosphatidylethanolamine (dihexadec-9enoyl, n-C16:1) → 1,2-Diacyl-sn-glycerol (dihexadec-9-enoyl, n-C16:1) + Phosphoethanolamine KDO(2)-lipid (A) in the periplasm. Phosphoethanolamine transferase (c-C16:1), encoded by eptB.
- ATP [cytosol] + Phosphoethanolamine KDO(2)-lipid (A) [periplasm] + H2O [cytosol] → ADP [cytosol] + Phosphoethanolamine KDO(2)-lipid (A) [extracellular space] + H+ [cytosol] + Phosphate [cytosol]. Phosphoethanolamine lipid A transport via ABC system (periplasm to extracellular), encoded by yhbN [SDY_3381] and yhbG [SDY_3382] and yrbK [SDY_3380] and yjgP [SDY_4285] and yjgQ [SDY_4286].
- KDO(2)-lipid (A) + Phosphatidylethanolamine (dioctadec-11-enoyl, n-C18:1) → 1,2-Diacyl-sn-glycerol (dioctadec-11-enoyl, n-C18:1) + Phosphoethanolamine KDO(2)-lipid (A) in the periplasm. Phosphoethanolamine transferase (c-C16:1), encoded by eptB.
- Cis-hexadec-9-enoyl-[acyl-carrier protein] (n-C16:1) + KDO(2)-lipid IV(A) → Acyl carrier protein + KDO(2)-lipid IV(A) with palmitoleoyl in the cytosol. Endotoxin Synthesis (palmitoleoyl ACP), encoded by ddg [SDY_2576].
- KDO(2)-lipid IV(A) with palmitoleoyl + Myristoyl-ACP (n-C14:0ACP) → Acyl carrier protein + Cold adapted KDO(2)-lipid (A) in the cytosol. Endotoxin Synthesis (myristoyl transferase), encoded by msbB [SDY_1142].
- ATP [cytosol] + H2O [cytosol] + Cold adapted KDO(2)-lipid (A) [cytosol] → ADP [cytosol] + H+ [cytosol] + Cold adapted KDO(2)-lipid (A) [periplasm] + Phosphate [cytosol]. Lipid (cold) A transport via ABC system (periplasm), encoded by msbA [SDY_2344].
- ATP [cytosol] + H2O [cytosol] + Cold adapted KDO(2)-lipid (A) [periplasm] → ADP [cytosol] + H+ [cytosol] + Cold adapted KDO(2)-lipid (A) [extracellular space] + Phosphate [cytosol]. Cold lipid A transport via ABC system (periplasm to extracellular), encoded by yhbN [SDY_3381] and yhbG [SDY_3382] and yrbK [SDY_3380] and yjgP [SDY_4285] and yjgQ [SDY_4286].
- ATP [cytosol] + H2O [cytosol] + (O16 antigen)x4 core oligosaccharide lipid A [periplasm] → ADP [cytosol] + H+ [cytosol] + (O16 antigen)x4 core oligosaccharide lipid A [extracellular space] + Phosphate [cytosol]. O16 antigen (x4) core oligosaccharide lipid A transport via ABC system (periplasm to extracellular), encoded by yhbN [SDY_3381] and yhbG [SDY_3382] and yrbK [SDY_3380] and yjgP [SDY_4285] and yjgQ [SDY_4286].
- Acetyl-CoA + Rhamanosyl-N-acetylglucosamyl-undecaprenyl diphosphate → O-acetyl-rhamanosyl-N-acetylglucosamyl-undecaprenyl diphosphate + CoA in the cytosol. Rhamanosyl-N-acetylglucosamyl-undecaprenyl diphosphate O-acetyltransferase (LPS O16 antigen biosynthesis), encoded by wbbJ.
- Galactofuranosyl-glucosyl-O-acetyl-rhamanosyl-N-acetylglucosamyl-undecaprenyl diphosphate + UDPglucose → H+ + O16 antigen undecaprenyl diphosphate + UDP in the cytosol. Glucosyltransferase II (LPS O16 antigen biosynthesis), no gene assigned.
- NAD+ + UDP-D-glucuronate → CO2 + NADH + UDP-4-keto-pyranose in the cytosol. UDP-glucuronate C-4'' decarboxylase (EC 1.1.1.305), encoded by arnA.
- L-Glutamate + UDP-4-keto-pyranose ⇌ 2-Oxoglutarate + Uridine 5''-diphospho-{beta}-4-deoxy-4-amino-L-arabinose in the cytosol. UDP-4''-ketopentose:UDP-4-amino-4-deoxy-L-arabinose aminotransferase (EC 2.6.1.87), encoded by SDY_2449.
- 10-Formyltetrahydrofolate + Uridine 5''-diphospho-{beta}-4-deoxy-4-amino-L-arabinose → H+ + 5,6,7,8-Tetrahydrofolate + Uridine 5''-diphospho-{beta}-4-deoxy-4-formamido-L-arabinose in the cytosol. UDP-L-Ara4N formyltransferase (EC 2.1.2.13), encoded by arnA.
- Sedoheptulose 7-phosphate → D-Glycero-D-manno-heptose 7-phosphate in the cytosol. Sedoheptulose 7-phosphate isomerase (EC 5.3.1.28), encoded by gmhA [SDY_0248].
- ATP + D-Glycero-D-manno-heptose 7-phosphate → ADP + D-Glycero-D-manno-heptose 1,7-bisphosphate + H+ in the cytosol. D-glycero-D-manno-heptose 7-phosphate kinase, encoded by SDY_3235.
- D-Glycero-D-manno-heptose 1,7-bisphosphate + H2O → D-Glycero-D-manno-heptose 1-phosphate + Phosphate in the cytosol. D-glycero-D-manno-heptose 1,7-bisphosphate phosphatase, encoded by yaeD [SDY_0219].
- ATP + D-Glycero-D-manno-heptose 1-phosphate + H+ → ADP-D-glycero-D-manno-heptose + Diphosphate in the cytosol. D-glycero-D-manno-hepose 1-phosphate adenyltransferase (EC 2.7.7.70), encoded by SDY_3235.
- ADP-D-glycero-D-manno-heptose → ADP-L-glycero-D-manno-heptose in the cytosol. ADP-D-glycero-D-manno-heptose epimerase (EC 5.1.3.20), encoded by rfaD [SDY_4051].

Genes: yhbN, yhbG, yrbK, yjgP, yjgQ, rfaD, SDY_0905, msbA, wecF, wzzE, wzxE, htrB, msbB, ddg, rfaG, SDY_3235, yaeD, kdsB, yrbI, kdsA, SDY_2453, waaP, rfaC, rfaF, waaQ, SDY_0545, lpxB, kdtA, wbbJ, eptB, ycaH, lpxD, ybbF, acpP, lpxA, arnA, SDY_2449, lpxC, arnE, SDY_2454, gmhA, SDY_2452, arnC